A lipid-related gene of Arabidopsis thaliana (LIPID MAPS Proteome Database).

EC Number: 3.1.1.-
Similarity: Belongs to the 'GDSL' lipolytic enzyme family. {ECO:0000305}.
Subcellular Location: Secreted {ECO:0000250}.
BioCyc pathways: triacylglycerol degradation
GO function: lipase activity (ISS)
GO process: lipid catabolic process (IEA)
GO component: extracellular region (IEA)
Domains: Lipase, GDSL

Together, these records describe GLIP7, GDSL esterase/lipase 7 (Arabidopsis thaliana).